A biochemical reaction

Equation
2 S-Adenosyl-L-methionine + Precorrin 6Y <=> 2 S-Adenosyl-L-homocysteine + Precorrin 8X + CO2

Compounds
* CO2 (C00011, CO2)
* S-Adenosyl-L-methionine (C00019, C15H22N6O5S)
* S-Adenosyl-L-homocysteine (C00021, C14H20N6O5S)
* Precorrin 6Y (C06319, C44H56N4O16)
* Precorrin 8X (C06408, C45H60N4O14)

Substrate-product pairs
* S-Adenosyl-L-methionine / S-Adenosyl-L-homocysteine (RC00003)
* Precorrin 6Y / Precorrin 8X (RC01279)

Pathways
* Porphyrin metabolism (map00860)
* Metabolic pathways (map01100)
* Biosynthesis of cofactors (map01240)

Modules
* Cobalamin biosynthesis, aerobic, uroporphyrinogen III => precorrin 2 => cobyrinate a,c-diamide (M00925)

Name of this reaction: S-adenosyl-L-methionine:1-precorrin-6Y C5,15-methyltransferase (C-12-decarboxylating)
KEGG reaction R05149

Enzymes
* precorrin-6B C5,15-methyltransferase (decarboxylating) (EC 2.1.1.132)

Orthologs
* precorrin-6B C5,15-methyltransferase / cobalt-precorrin-6B C5,C15-methyltransferase (cobL-cbiET, K00595)

Cross-references
* RHEA: 17480
